A compound

## Properties
- Formula: (C14H21NO12)n

## Reactions
- this compound <=> n 3-(4-Deoxy-beta-D-gluc-4-enuronosyl)-N-acetyl-D-glucosamine (R02465, EC 4.2.2.1)
- n UDP-N-acetyl-alpha-D-glucosamine + n UDP-glucuronate <=> this compound + 2n UDP (R05327, EC 2.4.1.212)

## Pathways
- Neutrophil extracellular trap formation (map04613)
- Fluid shear stress and atherosclerosis (map05418)

Name of this compound: Hyaluronate
KEGG compound C00518
Also called: Hyaluronic acid; Hyaluronan; [beta-N-Acetyl-D-glucosaminyl(1,4)beta-D-glucuronosyl(1,3)]n

## Comment
- Same as: D08043 G10505

## Cross-references
- CAS: 9004-61-9
- PubChem: 3801
- NIKKAJI: J209.196H
